# PBAF complex

Organism: Homo sapiens
Source: CORUM
Cell line: HEK293 cells
Purification: anti tag coimmunoprecipitation; cosedimentation through density gradient
Reference: PMID 1234567

The megadalton-sized mammalian SWI/SNF (mSWI/SNF, or BAF) family of adenosine triphosphate (ATP)–dependent chromatin remodeling complexes contains multiple histone recognition domains (readers) and generally sequence-non-specific DNA binding domains and thus has the potential for combinatorial readout of diverse epigenetic modifications and nucleosomal features. The PBAF complex has a mass of 1.41 MDa. All BAF complexes contain an ATPase subunit, either SMARCA4 (BRG1) or SMARCA2 (BRM), that catalyzes the hydrolysis of ATP. In this entry, we used SMARCA4.

Subunits (14):
- BRD7 (bromodomain containing 7): Bromodomain-containing protein 7
- PHF10 (PHD finger protein 10): PHD finger protein 10
- SMARCA4 (SWI/SNF related BAF chromatin remodeling complex subunit ATPase 4): Transcription activator BRG1
- SMARCE1 (SWI/SNF related BAF chromatin remodeling complex subunit E1): SWI/SNF-related matrix-associated actin-dependent regulator of chromatin subfamily E member 1
- SMARCC1 (SWI/SNF related BAF chromatin remodeling complex subunit C1): SWI/SNF complex subunit SMARCC1
- SMARCD1 (SWI/SNF related BAF chromatin remodeling complex subunit D1): SWI/SNF-related matrix-associated actin-dependent regulator of chromatin subfamily D member 1
- SMARCB1 (SWI/SNF related BAF chromatin remodeling complex subunit B1): SWI/SNF-related matrix-associated actin-dependent regulator of chromatin subfamily B member 1
- ACTL6A (actin like 6A): Actin-like protein 6A
- ARID2 (AT-rich interaction domain 2): AT-rich interactive domain-containing protein 2
- BCL7C (BAF chromatin remodeling complex subunit BCL7C): B-cell CLL/lymphoma 7 protein family member C
- PBRM1 (polybromo 1): Protein polybromo-1
- SMARCC2 (SWI/SNF related BAF chromatin remodeling complex subunit C2): SWI/SNF complex subunit SMARCC2
- ACTB (actin beta): Actin, cytoplasmic 1
- BCL7A (BAF chromatin remodeling complex subunit BCL7A): B-cell CLL/lymphoma 7 protein family member A

Synonyms: polybromo-associated BAF complex
Functions: chromatin remodeling; regulation of DNA-templated transcription; nBAF complex
